VPS54 (Homo sapiens): relations recorded in Comparative Toxicogenomics Database
This database curates links between chemicals and genes. Its gene-to-gene pairs are inferred by rule, often only because both genes are linked to the same chemical, so the cited papers may not show a direct effect.

VPS54 has its state changed by AQP7 [PMID 11972053, 32406909]; AQP9 [PMID 11972053, 19341753, 32406909]; AS3MT [PMID 28537708, 32406909]; CTSL [PMID 23968587, 32406909]; GSTO1 [PMID 16930657, 32406909]; PNP [PMID 12928150, 19248796, 32406909]; SLCO1B1 [PMID 16479312, 32406909].
VPS54 is affected by (-)-epigallocatechin 3-gallate [PMID 22079256]; 2-palmitoylglycerol [PMID 37199045]; Aflatoxin B2 alpha [PMID 30157460]; Arsenic [PMID 25304211]; CGP 52608 [PMID 28238834]; Lactic Acid [PMID 30851411]; Resveratrol [PMID 23557933]; aflatoxin M1 [PMID 30928695]; aristolochic acid A [PMID 33212167]; arsenite(3-) [PMID 32406909]; benzo[a]pyrene diol epoxide I [PMID 19150397]; cadmium atom [PMID 35301059]; caffeine [PMID 35688186]; copper(II) sulfate [PMID 19549813]; cyclosporin A [PMID 25562108]; dicrotophos [PMID 28302478]; doxorubicin [PMID 29803840]; formaldehyde [PMID 23649840]; hydrogen peroxide [PMID 18951874, 26846883]; paracetamol [PMID 21420995, 33387578]; potassium chromate [PMID 22079256]; quercetin [PMID 21632981]; sunitinib [PMID 31533062]; trichostatin A [PMID 28542535]; valproic acid [PMID 29154799].
VPS54 is in a complex with G3BP1; RORA.